Organism: Homo sapiens
Assembly: Homotrimer.

Components:
1. PCNA (DNA sliding clamp PCNA, UniProt P12004), 3 copies

Reactome: R-HSA-68440
PDB structures: 5mom, 3vkx, 1vym, 6fcm, 5mlo, 3ja9, 8gcj, 5e0t, 3wgw, 8gl9, 1w60, 6fcn, 5mlw, 8gla
Evidence: physical interaction evidence used in manual assertion (ECO:0000353); intact:EBI-1202776
References: PMID 15210332, PMID 26688547

Complex: PCNA homotrimer
Complex Portal accession: CPX-538
Also called: Proliferating Cell Nuclear Antigen complex; PCNA complex; Proliferating Cell Nuclear Antigen

Role in DNA replication, repair, cell-cycle control, and chromatin remodeling. Exists as a double back-to-back homotrimeric ring which encircles double-stranded DNA and slides spontaneously across it. Loaded onto at template-primer junctions synthesized on unwound DNA during S phase in an ATP-dependent process by replication factor C (CPX-415), where it recruits replicative DNA polymerases and stimulates their activity. The process of chromatin assembly is tightly coupled to DNA replication or repair and the double homotrimer allows DNA polymerase delta to binds to one homotrimer whilst the chromatin assembly factor-1 CNOT7 binds to the other.

Properties: MW = 100kDa (homotrimer), the double homotrimer = 200kDa. The inner cavity of the protein ring has a diameter of about 30 A. The inner surface of the ring has a positive electrostatic potential with as many as 10 positively charged amino acids per subunit protruding from alpha helices inward into the central cavity.

Gene Ontology: nucleus (GO:0005634); positive regulation of DNA replication (GO:0045740); DNA polymerase processivity factor activity (GO:0030337); PCNA complex (GO:0043626); DNA binding (GO:0003677); chromatin binding (GO:0003682); positive regulation of DNA repair (GO:0045739); damaged DNA binding (GO:0003684)